Virulence factors that affect immunological signaling pathways studied in Drosophila
Drosophila as a Model for Infectious Diseases. J. Michael Harnish, et al. Int J Mol Sci. 2021 Mar;22(5):2724. PMC7962867, Figure 1

Virulence factors that affect immunological signaling pathways studied in Drosophila. Core components of the immune deficiency (IMD) (left) and Toll (right) branches of the NF-κB signaling pathway are depicted along with pathogenic proteins that target these pathways. Host proteins shown in cool colors and pathogenic proteins (AopP (Aeromonas salmonicida), and AvrA (Salmonella enterica), Tax1 (HTLV-1)) are shown in warm colors.

Text mining of the figure suggests these Drosophila melanogaster genes: PGRP-LC, imd, slmb, Dredd
